Published model iRS1563: Starch and sucrose metabolism
Organism: Zea mays
24 reactions and 27 genes.
The model file names no subsystems; reactions are grouped by the subsystem or pathway that their identifiers have in BiGG, VMH, KEGG or MetaCyc, so a group may be only a fragment of its pathway.

reaction | equation | compartment | EC | gene rule | PMID
R00028_c: maltose glucohydrolase | H2O + Maltose => 2 alpha-D-Glucose | cytoplasm | - | LOC103625884 | -
R06088_c: R06088 | H2O + Reiniose <=> alpha-D-Glucose + beta-D-Fructose | cytoplasm | - | LOC100282748 | -
R03920_c: ATP:D-fructose 6-phosphotransferase | ATP + beta-D-Fructose => ADP + 2 H+ + beta-D-Fructose 6-phosphate | cytoplasm | - | - | -
R03921_c: Sucrose 6-phosphate fructohydrolase | alpha-D-Glucose 6-phosphate + beta-D-Fructose => H2O + Sucrose-6-phosphate | cytoplasm | - | - | -
R00766_c: UDP-glucose:D-fructose-6-phosphate 2-alpha-D-glucosyltransferase | UDP-glucose + D-Fructose 6-phosphate => UDP + H+ + Sucrose 6-phosphate | cytoplasm | - | LOC100279878 | -
R00806_c: UDP-glucose:D-fructose 2-alpha-D-glucosyltransferase | UDP-glucose + D-Fructose <=> UDP + H+ + Sucrose | cytoplasm | - | (LOC606466 or LOC542177 or LOC542177 or LOC100282820 or LOC542177 or LOC542177 or LOC100283899 or LOC606466 or LOC542177 or LOC100283452) or LOC542177 | -
R00948_c: ATP:alpha-D-glucose-1-phosphate adenyltransferase | ATP + D-Glucose 1-phosphate <=> Diphosphate + ADP-glucose | cytoplasm | - | LOC100282053 | -
R00948_p: ATP:alpha-D-glucose-1-phosphate adenyltransferase | ATP + D-Glucose 1-phosphate <=> Diphosphate + ADP-glucose | plastid | - | LOC103643994 or LOC103643994 | -
R01384_c: UDP-D-glucuronate carboxy-lyase (UDP-D-xylose-forming) | H+ + UDP-glucuronate <=> CO2 + UDP-D-xylose | cytoplasm | - | - | -
R01385_c: UDP-glucuronate 4-epimerase | UDP-glucuronate <=> UDP-D-galacturonate | cytoplasm | - | LOC100283509 | -
R02737_c: UDPglucose:D-glucose-6-phosphate 1-alpha-D-glucosyltransferase | UDP-glucose + alpha-D-Glucose 6-phosphate => UDP + H+ + alpha,alpha'-Trehalose 6-phosphate | cytoplasm | - | LOC100284047 | -
R02778_c: Trehalose-6-phosphate phosphohydrolase | H2O + alpha,alpha'-Trehalose 6-phosphate => Orthophosphate + alpha,alpha-Trehalose | cytoplasm | - | GRMZM2G041249 | -
R00010_c: alpha,alpha-trehalose glucohydrolase | H2O + alpha,alpha-Trehalose => 2 D-Glucose | cytoplasm | - | LOC100274341 | -
R00306_c: cellobiose glucohydrolase | 2 D-Glucose => H2O + Cellobiose | cytoplasm | - | LOC103630720 or LOC100272694 | -
R00026_c: cellobiose glucohydrolase | H2O + Cellobiose => 2 beta-D-Glucose | cytoplasm | - | - | -
R06092_c: beta-D-Glucoside glucohydrolase | H2O + Cellobiose <=> 2 beta-D-Glucose | cytoplasm | - | LOC103646265 | -
R03527_c: D-Glucoside glucohydrolase | H2O + D-Glucoside => alpha-D-Glucose + ROH | cytoplasm | - | LOC100284704 and LOC100280755 | -
R05196_c: 1,4-alpha-D-Glucan:1,4-alpha-D-glucan 4-alpha-D-glycosyltransferase | Maltose => Glucose + Amylose | cytoplasm | - | LOC100274483 and LOC100192900 | -
R06073_c: UDP-glucose:D-fructose-6-phosphate 2-alpha-D-glucosyltransferase | D-Fructose 6-phosphate + UDP-D-glucose <=> Sucrose 6F-phosphate + Uridine 5'-diphosphate | cytoplasm | - | sm1 | -
R00028_p: maltose glucohydrolase | H2O + Maltose => 2 alpha-D-Glucose | plastid | - | LOC542710 or LOC542710 | -
R02110_p: 1,4-alpha-D-Glucan:1,4-alpha-D-glucan 6-alpha-D-(1,4-alpha-D-glucano)-transferase | 2 Amylose => Starch | plastid | - | GRMZM2G428518 or LOC100383593 or LOC100191764 | -
R02112_p: 1,4-alpha-D-Glucan maltohydrolase | Starch => Maltose + Maltodextrin | plastid | - | LOC100191764 | -
R05196_p: 1,4-alpha-D-Glucan:1,4-alpha-D-glucan 4-alpha-D-glycosyltransferase | Maltose => Glucose + Amylose | plastid | - | LOC100280624 and LOC100280624 | -
R02111_p: 1,4-alpha-D-Glucan:orthophosphate alpha-D-glucosyltransferase | D-Glucose 1-phosphate + Amylose => Orthophosphate + Starch | plastid | - | LOC100191764 | -